An enzyme

## Reaction
  an aromatic alcohol + NAD+ = an aromatic aldehyde + NADH + H+

## Reactions in KEGG
  Aromatic primary alcohol + NAD+ <=> Aromatic aldehyde + NADH + H+ (R01487)
  Benzyl alcohol + NAD+ <=> Benzaldehyde + NADH + H+ (R01763)
  Phenylethyl alcohol + NAD+ <=> Phenylacetaldehyde + NADH + H+ (R02611)
  4-Hydroxyphenylethanol + NAD+ <=> 4-Hydroxyphenylacetaldehyde + NADH + H+ (R04304)
  4-Methylbenzyl alcohol + NAD+ <=> p-Tolualdehyde + NADH + H+ (R05282)
  3-Methylbenzyl alcohol + NAD+ <=> 3-Methylbenzaldehyde + NADH + H+ (R05347)
  2-Methylbenzyl alcohol + NAD+ <=> 2-Methylbenzaldehyde + NADH + H+ (R05348)

## Substrates
  aromatic alcohol; NAD+

## Products
  aromatic aldehyde; NADH; H+

## Pathways
  Tyrosine metabolism (map00350)
  Phenylalanine metabolism (map00360)
  Xylene degradation (map00622)
  Toluene degradation (map00623)
  Metabolic pathways (map01100)
  Microbial metabolism in diverse environments (map01120)

Name of this enzyme: aryl-alcohol dehydrogenase
EC 1.1.1.90
Class: Oxidoreductases > Acting on the CH-OH group of donors > With NAD+ or NADP+ as acceptor
Systematic name: aryl-alcohol:NAD+ oxidoreductase
Also called: p-hydroxybenzyl alcohol dehydrogenase; benzyl alcohol dehydrogenase; coniferyl alcohol dehydrogenase

## Comment
  A group of enzymes with broad specificity towards primary alcohols with an aromatic or cyclohex-1-ene ring, but with low or no activity towards short-chain aliphatic alcohols.

## Orthologs
  aryl-alcohol dehydrogenase (K00055)

## History
  EC 1.1.1.90 created 1972, modified 1989

## References
  Suhara K et al. The purification and properties of benzylalcohol dehydrogenase from Pseudomonas sp. Arch Biochem Biophys 130:422-9 (1969) PMID:5778658
  Yamanaka K and Minoshima R. Identification and characterization of a nicotinamide adenine dinucleotide-dependent para-hydroxybenzyl alcohol-dehydrogenase from Rhodopseudomonas acidophila M402. Agric Biol Chem 48:1161-1171 (1984)
